Cleft lip and/or cleft palate
KEGG disease H00516
Category: Congenital malformation

Cleft lip and/or cleft palate (orofacial cleft, OFC) represents a spectrum of craniofacial anomalies. These clefts are one of the most common congenital malformations that can arise as part of a syndrome or in the absence of other defects. A large fraction of clefts occurs without other defects and is termed isolated orofacial clefts.

Genes:
- (OFC5) MSX1 (msh homeobox 1)
- (OFC6) IRF6 (interferon regulatory factor 6)
- (OFC7) NECTIN1 (nectin cell adhesion molecule 1)
- (OFC8/RHS) TP63 (tumor protein p63)
- (OFC10) SUMO1 (small ubiquitin like modifier 1)
- (OFC11) BMP4 (bone morphogenetic protein 4)
- (OFC15) DLX4 (distal-less homeobox 4)

Classification:
- Human diseases in ICD-11 classification > 20 Developmental anomalies > Structural developmental anomalies primarily affecting one body system > Structural developmental anomalies of the face, mouth or teeth > Clefts of lip, alveolus or palate > LA40  Cleft lip
- Human diseases in ICD-11 classification > 20 Developmental anomalies > Structural developmental anomalies primarily affecting one body system > Structural developmental anomalies of the face, mouth or teeth > Clefts of lip, alveolus or palate > LA41  Cleft lip and alveolus
- Human diseases in ICD-11 classification > 20 Developmental anomalies > Structural developmental anomalies primarily affecting one body system > Structural developmental anomalies of the face, mouth or teeth > Clefts of lip, alveolus or palate > LA42  Cleft palate

Cross-references:
- ICD-11: LA40 LA41 LA42
- ICD-10: Q37
- MeSH: D002972
- OMIM: 119530 608874 608864 225060 618149 129400 613705 600625 616788

References:
- Spritz RA. The genetics and epigenetics of orofacial clefts. Curr Opin Pediatr 13:556-60 (2001) PMID:11753106 [gene]
- Jugessur A et al. The genetics of isolated orofacial clefts: from genotypes to subphenotypes. Oral Dis 15:437-53 (2009) PMID:19583827 [gene]
- Gritli-Linde A. The etiopathogenesis of cleft lip and cleft palate: usefulness and caveats of mouse models. Curr Top Dev Biol 84:37-138 (2008) PMID:19186243 [gene]
- Jezewski PA et al. Complete sequencing shows a role for MSX1 in non-syndromic cleft lip and palate. J Med Genet 40:399-407 (2003) PMID:12807959 [OFC5]
- Rahimov F et al. Disruption of an AP-2alpha binding site in an IRF6 enhancer is associated with cleft lip. Nat Genet 40:1341-7 (2008) PMID:18836445 [OFC6]
- Sozen MA et al. Mutation of PVRL1 is associated with sporadic, non-syndromic cleft lip/palate in northern Venezuela. Nat Genet 29:141-2 (2001) PMID:11559849 [OFC7]
- Leoyklang P et al. A mutation of the p63 gene in non-syndromic cleft lip. J Med Genet 43:e28 (2006) PMID:16740912 [OFC8]
- Kantaputra PN et al. Heterozygous mutation in the SAM domain of p63 underlies Rapp-Hodgkin ectodermal dysplasia. J Dent Res 82:433-7 (2003) PMID:12766194 [RHS]
- Alkuraya FS et al. SUMO1 haploinsufficiency leads to cleft lip and palate. Science 313:1751 (2006) PMID:16990542 [OFC10]
- Suzuki S et al. Mutations in BMP4 are associated with subepithelial, microform, and overt cleft lip. Am J Hum Genet 84:406-11 (2009) PMID:19249007 [OFC11]
- Wu D et al. DLX4 is associated with orofacial clefting and abnormal jaw development. Hum Mol Genet 24:4340-52 (2015) PMID:25954033 [OFC15]
